Curated chemical-gene interactions, Comparative Toxicogenomics Database (part 1 of 37)
Organism: Rattus norvegicus

The compound results in decreased expression of mRNA:
- 2610318N02Rikl, 4930519F16Rikl, A1bg, A1cf, A3galt2, A4galt, Aadac, Aadacl2, Aadacl3, Aadacl4, Aadat, Aamdc, Aanat, Aar2, Aard, Aarsd1, Aass, Abat, Abca12, Abca15, Abca16, Abca5, Abca8, Abca9, ABCB1, Abcb11, Abcb4, Abcb7, Abcb8, Abcb9, Abcc10, Abcc12, Abcc2, Abcc4, Abcc6, Abcc8, Abcd2, Abcg2, Abcg8, Abhd11, Abhd12b, Abhd14b, Abhd15, Abhd16b, Abhd2, Abi2, Abi3, Abi3bp, Abitram, Ablim1, Ablim2, Ablim3, Aoc1, Dao, Abra, Acacb, Acadsb, Acan, Acat1, Acbd4, Accsl, Ace, Ace2, Ace3, Acer1, Acer3, Ache, Acmsd, Acot1, Acot12, Acot2, Acot4, Acot5, Acot6, Acox2, Acox3, Acoxl, Acp3, Acp4, Acr, Acrbp, Acrv1, Acsbg2, Acsf3, Acsl6, Acsm1, Acsm2, Acsm3, Acsm4, Acsm5, Acss3, Acta1, Actbl2, Actl11, Actl6b, Actl7a, Actl7b, Actl9, Actl9b, Actn2, Actr1a, Actr3b, Actrt1, Actrt2, Actrt3, Acvr1c, Acvr2a, Acvrl1, Adad1, Mapda, Adam11, Adam18, Adam2, Adam29, Adam22, Adam24, Adam26a, Adam28, Adam3, Adam30, Adam32, Adam4, Adam5, Adam6, Adam8, Adam9, Adamdec1, Adamts10, Adamts12, Adamts14, Adamts15, Adamts19, Adamts2, Adamts20, Adamts3, Adamts5, Adamtsl1, Adamtsl2, Adamtsl3, Adap1, Adap2, Adarb2, Adat1, Adat3, Adck5, Adcy1, Adcy10, Adcy2, Adcy3, Adcy7, Adcy8 (PMID 25181051)
- Adcyap1, Adcyap1r1, Add2, Adgra1, Adgrb3, Adgrd1, Adgre1, Adgre4, Adgrf2, Adgrf3, Adgrf4, Adgrg3, Adgrg4, Adgrg5, Adgrl4, Adgrv1, Adh4, Adh6, Adh6a, Adh7, Adhfe1, Adipoq, Adk, Adora3, Adprh, Adprhl1, Adra1a, Adra2a, Adra2c, Adrb1, Adrb3, Adrm1, Adss1, Aff1, Aff2, Aff3, Afg1l, Afg2a, Afg3l1, Afm, Afp, Agap2, Agbl1, Agbl2, Agbl4, Ager, Aggf1, Agmat, Agmo, Ago2, Ago3, Agr2, Agr3, Agt, AGTR1, Agtr1b, Agtr2, Ahsp, Aicda, Aif1, Aif1l, Aifm3, Aipl1, Aire, Ak8, Ak9, Akap14, Akap17b, Akap3, Akap4, Akap6, Aknad1, Akp3, Akr1b10, Akr1b7, Akr1c14, Akr1c3, Akr1c3l1, AKR1C4, Akr1d1, Akt1s1, Akt2, Akt3, Aktip, Alad, Alb, Aldh18a1, Aldh1a2, Aldh1a3, Aldh3a1, Aldh3b2, Aldh5a1, Aldh8a1, Aldob, Alg13, Alk, Alkal2, Alkbh1, Allc, Alms1, Alox15, Alox5ap, Alpi, Alpk2, Alpk3, Als2cl, Alx1, Alx3, Alx4, Ambn, Ambp, Amdhd2, Amer1, Amer2, Amfr, Amhr2, Amigo1, Amigo2, Amigo3, Amot, Ampd2, Amph, Amt, Amtn, Angptl1, Angptl3, Angptl6, Ank1, Ank2, Ank3, Ankar, Ankef1, Ankib1, Ankk1, Ankrd1, Ankrd12, Ankrd13d, Ankrd2, Ankrd22, Ankrd26, Ankrd27, Ankrd29, Ankrd31, Ankrd34b, Ankrd34c, Ankrd35, Ankrd48, Ankrd39, Ankrd42, Ankrd45 (PMID 25181051)
- Ankrd53, Ankrd55, Ankrd6, Ankrd60, Ankrd61, Ankrd65, Ankrd66, Ankrd7, Ano3, Ano7, Ano9, Anpep, Antxr1, Antxrl1, Anxa10, Anxa13, Anxa9, Aoah, Aopep, Aox2, Aox3, Aox4, Ap1ar, Ap1g1, Ap4e1, Ap4m1, Ap4s1, Ap5m1, Ap5z1, Apba1, Apba2, Apc, Apcdd1l, Apcs, Apex2, Aplnr, Apoa1, Apoa2, Apoa4, Apoa5, Apobec1, Apobec4, Apobr, Apoc2, Apoc3, Apod, Apof, Apoh, Apon, Aptx, Aqp1, Aqp11, Aqp12a, Aqp2, Aqp3, Aqp4, Aqp5, Aqp7, Aqp8, Aqp9, Arap1, Arap3, Arc, Arfgef3, Arfip1, Arfrp1, Arhgap10, Arhgap11a, Arhgap15, Arhgap21, Arhgap24, Arhgap25, Arhgap26, Arhgap27, Arhgap29, Arhgap30, Arhgap31, Arhgap33, Arhgap39, Arhgap4, Arhgap40, Arhgap45, Arhgap9, Arhgef10, Arhgef12, Arhgef15, Arhgef16, Arhgef26, Arhgef28, Arhgef33, Arhgef37, Arhgef38, Arhgef39, Arhgef6, Arhgef9, Arid1b, Arid3a, Arid3b, Arid3c, Arih1, Ark2c, Arl10, Arl13a, Arl14, Arl14ep, Arl14epl, Arl15, Arl2, Arl4d, Arl8a, Arl9, Armc12, Armc2, Armc6, Armc7, Armh1, Arnt, Arpp21, Arr3, Arrdc2, Arrdc5, Arsb, Arsj, Arsl, Art2b, Art4, Art5, As3mt, Asah2, Asap1, Asap2, Asap3, Asb1, Asb10, Asb11, Asb12, Asb14, Asb15, Asb16, Asb17, Asb18, Asb3, Asb4, Asb5, Asb9, Ascl1, Ascl2, Ascl4, Ascl5, Asf1a (PMID 25181051)
- Asf1b, Asgr2, Asic1, Asic3, Asip, Aspa, Aspdh, Asphd2, Aspm, Aspn, Asprv1, Aspscr1, Aste1, Astn1, Asxl3, Asz1, Atad2, Atcay, Atf7, Atf7ip, Atl3, Atm, Atoh1, Atoh7, Atosa, Atosb, Atp10a, Atp10b, Atp11c, Atp13a4, Atp13a5, Atp1a2, Atp1a4, Atp2a3, Atp2b2, Atp2b4, Atp2c2, Atp4b, mt-Atp6, Atp6v0d2, Atp6v0e2, Atp6v1b1, Atp6v1e2, Atp6v1g2, Atp6v1g3, Atp7b, Atp8a1, Atp8a2, Atp8b3, Atp8b4, Atp8b5, Atrn, Atrx, Atxn1, Atxn7l1, Aurka, Aurkb, Aven, Avgr1, Avil, Avp, Avpr1a, Avpr1b, Avpr2, Awat1, Axin2, Azgp1, B3galnt2, B3galt1, B3galt2, B3galt5, B3galt6, B3gat1, B3gat2, B3gnt3, B3gnt4, B3gnt5, B3gnt6, B3gnt8, B3gnt9, B4galnt1, B4galnt2, B4galnt4, B4galt4, B9d1, B9d2, Bace1, Bahcc1, Bahd1, Baiap2l2, Baiap3, Banf2, Bank1, Bard1, Barhl2, Barx1, Bbs10, Bbs12, Bcan, Bcas1, Bcas3, Bccip, Bche, Bcl11a, Bcl11b, Bcl2, Bcl2l14, Bcl2l15, Bcl9, Bco2, Bcs1l, Bdkrb2, Bdnf, Becn2, Begain, Bend3, Bend6, Bend7, Best1, Best3, Best4, Bex1, Bex2, Bfar, Bfsp1, Bhlhe22, Bhlhe23, Bhlhe41, Bhmt2, Bicd1, Bicdl1, Bicdl2, Bicral, Bin2, Birc5, Birc7, Blmh, Bmal2, Bmerb1, Bmf, Bmp10, Bmp15, Bmp4, Bmp5, Bmp7, Bmp8a, Bmp8b, Bmper, Bmx, Bnc1 (PMID 25181051)
- Bnc2, Bnip1, Bnip5, Bola1, Boll, Bora, Borcs5, Borcs7, Bpifa2, Bpifa3, Bpifa5, Bpifb2, Bpifb3, Bpifb4, Bpifb6, BPIFB9P, Bpifc, Brca1, Brd1, Brd10, Brdt, Brinp1, Brinp2, Brip1, Brpf3, Brs3, Brsk1, Bspry, Bsx, Btbd16, Btbd17, Btbd2, Btbd9, Btc, Btf3-ps8, Btg4, Btk, Btla, Btn1a1, BTN3A1, Btn3a2, BTN3A3, Btnl10, Btnl2, Btnl3, Bub1, Bysl, C10ORF120, C10ORF71, C11ORF42, C12ORF42, C12ORF50, C12ORF56, C12ORF60, C14ORF180, C15ORF62, C16ORF54, C16ORF74, C16ORF78, C16ORF86, C16ORF90, C16ORF92, C17ORF100, C17ORF50, C17ORF75, C18ORF54, C19ORF38, C19ORF47, C19ORF67, C19ORF81, C1galt1c1-ps1, C1ORF105, C1ORF115, C1ORF116, C1ORF141, C1ORF146, C1ORF159, C1ORF185, C1ORF210, C1ORF216, C1ORF50, C1ORF54, C1ORF56, C1ORF87, C1qa, C1qb, C1qc, C1ql1, C1ql2, C1ql3, C1ql4, C1qtnf12, C1qtnf3, C1qtnf4, C1qtnf7, C1qtnf9, C20ORF144, C20ORF96, C21ORF58, C22ORF23, C2cd2, C2cd3, C2cd4b, C2cd4c, C2cd5, C2ORF42, C2ORF68, Dema1, C2ORF81, C3ar1, C3ORF20, C3ORF22, C3ORF52, C4bpa, C4ORF17, C4ORF36, C4ORF46, C4ORF50, C5, C5ar1, C5ar2, C5ORF24, C5ORF46, C5ORF47, C5ORF52, C6, C6ORF118, C6ORF163, C6ORF52, C7, C7ORF57, C8a, C8b, C8ORF34, C8ORF48, C8ORF74, C8ORF76, C9, C9ORF152, C9ORF40, C9ORF43, C9ORF50, Ca12, Ca3, Ca5a, Ca5b, Ca6, Ca7, Ca8, Ca9 (PMID 25181051)
- Cabin1, Cables1, Cabp1, Cabp2, Cabp4, Cabp5, Cabp7, Cabs1, Cabyr, Cachd1, Cacna1c, Cacna1d, Cacna1f, Cacna1g, Cacna1s, Cacna2d2, Cacna2d3, Cacna2d4, Cacnb2, Cacng1, Cacng2, Cacng4, Cacng5, Cacng6, Cacng8, Cad, Cadm2, Cadm3, Cadm4, Cadps, Cadps2, Calb1, Calcb, Calcoco2, Calcr, Calcrl, Calhm1, Calhm2, Calhm3, Calhm4, Calhm5, Calml3, Caln1, Calr3, Calr4, Caly, Camk1, Camk2b, Camk2n2, Camk4, Camkk2, Camkmt, Camkv, Camsap3, Cand2, Canx, Cap2, Capn11, Capn13, Capn3, Caps2, Capsl, Capza3, Card11, Card6, Card9, Carf, Carm1, Carmil2, Carmil3, Cartpt, Cask, Casp14, Casp8, Casp9, Casq1, Casq2, Cass4, Casz1, Catsper1, Catsperd, Catspere, Cav3, Cavin4, Cbl, Cblc, Cblif, Cbln1, Cbln2, Cbln3, Cbln4, Crebbp, Cbr4, Cbs, Cbx2, Cby1, Cby2, Cby3, Cc2d1b, Ccbe1, Dnaaf19, Ccdc106, Ccdc110, Cfap263, Ccdc116, Ccdc117, Ccdc121, Ccdc122, Ccdc127, Ccdc13, Drc7, Ccdc137, Ccdc138, Ccdc14, Ccdc142, Ccdc144b, Ccdc146, Ccdc148, Drc12, Ccdc154, Ccdc157, Ccdc158, Ccdc159, CCDC162P, Ccdc163, Ccdc169, Ccdc17, Ccdc170, Ccdc171, Ccdc172, Ccdc178, Ccdc18, Ccdc183, Ccdc184, Ccdc185, Ccdc188, Ccdc190, Ccdc191, Ccdc24, Ccdc27, Ccdc3, Ccdc30, Ccdc33, Ccdc34, Ccdc38, Ccdc39, Ccdc40, Ccdc42, Ccdc54, Ccdc60 (PMID 25181051)
- Ccdc63, Ccdc66, Ccdc69, Ccdc7b, Ccdc70, Ccdc71, Ccdc73, Ccdc77, Ccdc78, Ccdc81, Ccdc85a, Ccdc85c, Ccdc86, Ccdc87, Ccdc88b, Ccdc88c, Ccdc89, Ccdc9, Ccdc93, Cfap184, Ccdc9b, Ccer1, Cchcr1, Ccin, Cckar, Cckbr, Ccl11, Ccl17, Ccl21, Ccl25, Ccl26, Ccl28, Ccl6, Ccm2, Ccn3, Ccn4, Ccn5, Ccn6, Ccna1, Ccna2, Ccnb1, Ccnb2, Ccnb3, Ccne2, Ccnf, Ccno, Ccny, Ccr2, Ccr3, Ccr5, Ccr6, Ccr7, Ccr8, Ccsap, Ccser1, Ccser2, Cct6b, Cd101, Cd160, Cd163, Scart1, Cd177, Cd180, Cd2, Cd200r1, Cd200r1l, Cd207, CD209, Clec4m, Cd209cl2, Cd209e, Cd209f, Cd226, Cd244, Cd247, Cd248, Cd24, Cd27, Cd300a, Cd300c, Cd300e, Cd300lb, Cd300le, Cd300lf, Cd300lg, Cd34, Cd36, Cd37, Cd38, Cd3d, Cd3e, Cd3g, Cd4, Cd40lg, Cd46, Cd5, Cd52, Cd53, Cd55, Cd5l, Cd6, Cd7, Thy1, Cd79a, Cd79b, Cd80, Cd84, Cd8a, Cd8b, Cd96, Cdc14b, Cdc25a, Cdc25b, Cdc25c, Cdc27, Cdc42bpg, Cdc6, Cdc7, Cdc73, Cdca2, Cdca3, Cdca4, Cdca8, Cdcp1, Cdcp2, Cdh1, Cdh10, Cdh11, Cdh15, Cdh16, Cdh19, Cdh20, Cdh26, Cdh3, Cdh4, Cdh5, Cdh7, Cdh8, Cdh9, Cdhr1, Cdhr2, Cdhr5, Cdk1, Cdk14, Cdk5, Cdk5r1, Cdk5r2, Cdk6, Cdkl1, Cdkl4, Cdkn2aip (PMID 25181051)
- Cdkn2c, Cdkn3, Cdnf, Cdr2l, Cds2, Cdt1, Cdv3, Cdx2, Cdx4, Cdyl, Cdyl2, Ceacam1, Ceacam15, Ceacam20, Ceacam3, Ceacam4, Ceacam6, Cebpa, Cebpe, Cela1, Cela2a, Celf5, Celsr1, Celsr3, Cemip, Cend1, Cenpa, Cenpb, Cenpe, Cenpi, Cenpm, Cenpn, Cenpo, Cenpt, Cenpu, Cenpv, Cenpw, Cep104, Cep112, Cep126, Cep135, Cep162, Cep164, Cep170, Cep170b, Cep19, Cep295, Cep350, Cep41, Cep55, Cep57, Cep76, Cep95, Cep97, Cer1, Cercam, Cers4, Cert1, Ces1e, Ces1f, Ces2, Ces2g, Ces4a, Ces5a, Cetn1, Cetn3, Cfap100, Cfap107, Cfap119, Cfap126, Cfap157, Cfap161, Cfap206, Cfap20dc, Cfap210, Cfap221, Cfap251, Cfap276, Cfap36, Cfap410, Cfap44, Cfap45, Cfap46, Cfap53, Cfap58, Cfap65, Cfap68, Cfap73, Cfap77, Cfap90, Cfap91, Cfap95, Cfap96, Cfap97, Cfap97d1, Cfap99, Cfd, Cfdp1l1, Cfh, Cfhr1, Cfi, Cfl1, Cfp, Cga, Cgn, Cgnl1, Cgref1, Chac1, Chad, Chadl, Chaf1a, Chat, Chchd4, Chct1, Chd1l, Chd3, Chd5, Chd6, Chd8, Chdh, Chek1, Chek2, Chga, Chia, CHIL6, Chit1, Chm, Chn1, Chn2, Chodl, Chp2, Chrm2, Chrm3, Chrm4, Chrm5, Chrna1, Chrna10, Chrna2, Chrna3, Chrna4, Chrna5, Chrna6, Chrna7, Chrna9, Chrnb3, Chrnd, Chst1, Chst11, Chst12, Chst13 (PMID 25181051)
- Chst15, Chst2, Chst3, Chst4, Chst7, Chst8, Chst9, Chsy3, Chtf18, Cib3, Cib4, Cideb, Cidec, Ciita, Cilp, Cimap1a, Cimap1b, Cimap1c, Cimap1d, Cimap3, Cimip1, Cimip2a, Cimip4, Cimip5, Cimip6, Cimip7, Cinp, Cip2a, Cit, Ckap2l, Ckb, Ckmt2, Clasp2, Clba1, Clca1, Clca2, Clca4, Clcn1, Clcn5, Clcnkb, Cldn10, Cldn11, Cldn14, Cldn15, Cldn16, Cldn17, Cldn19, Cldn2, Cldn20, Cldn22, Cldn24, Cldn4, Cldn6, Cldn8, Cldn9, Cldnd2, Clec10a, Clec11a, Clec16a, Clec1a, Clec1b, Clec2e, Clec2l, Clec3a, Clec4a, Clec4a1, Clec4a2, Clec4a3, CLEC4C, Clec4d, Clec4e, Clec5a, Clec7a, Clec9a, Clgn, Clic2, Clic3, Clip1, Clip3, Clip4, Clmn, Cln3, Clpb, Clps, Clrn1, Clrn2, Clrn3, Clstn2, Clstn3, Cluh, Clul1, Clvs1, Clvs2, Clxn, Clybl, Cma1, Cmklr1, Cmklr2, Cmtm1, Cmtm2a, Cmtm5, Cmtm8, Cnbd1, Cnbd2, Cndp1, Cnga1, Cnga2, Cnga3, Cnga4, Cngb1, Cnih2, Cnmd, Cnn1, Cnn2, Cnot11, Cnot4, Cnot6, Cnot6l, Cnpy4, Cnr1, Cnr2, Cnrip1, Cnst, Cntn1, Cntn2, Cntn3, Cntn4, Cntn5, Cntn6, Cntnap4, Cntnap5c, Cntnap5b, Cntrob, Coa7, Cobl, Cobll1, Coch, Coil, Col10a1, Col11a1, Col11a2, Col13a1, Col14a1, Col19a1, Col1a2, Col22a1, Col23a1, Col24a1, Col26a1, Col27a1 (PMID 25181051)
- Col2a1, Col4a2, Col4a5, Col5a3, Col6a4, Col6a5, Col6a6, Col7a1, Col8a1, Col8a2, Col9a1, Col9a2, Colec10, Colgalt2, Comp, Coq10a, Coq4, Corin, Coro1a, Coro2a, Coro2b, Cort, mt-Co2, Cox20, Cox6c, Cpa3, Cpa4, Cpa5, Cpa6, Cpb1, Cpb2, Cpeb1, Cpeb3, Cped1, Cplane2, Cplx1, Cplx4, Cpn1, Cpn2, Cpne4, Cpne5, Cpne6, Cpne7, Cpne9, Cpped1, Cps1, Cpsf3, Cpvl, Cpxm1, Cpxm2, Cr2, Crabp1, Crabp2, Cracd, Cracr2a, Cradd, Crb1, Crb2, Crb3, Creb3l3, Creb3l4, Crebl2, Creg2, Crh, Crhbp, Crhr2, Crip1, Crip2, Crisp1, Crisp3, Crispld1, Crk, Crkl, Crls1, Crnn, Crp, Crppa, Crtac1, Cry2, Cryaa, Cryba2, Crybb1, Crybb2, Crybb3, Crybg1, Crybg2, Crybg3, Cryga, Crygb, Crygc, Crygd, Crygf, Crygn, Cryz, Csad, Csap1, Csdc2, Csf1r, Csf2rb, Csf3r, Csgalnact1, Csmd1, Csmd3, Csn1s1, Csn1s2a, Cspg4, Csprs, Cst12, Cst13, Cst5, Cst6, Cst8, Csta, Cstl1, Ctdp1, Ctdspl2, Ctf1, Ctf2, Cth, Cthrc1, Ctif, Ctla4, Ctnnd2, Ctns, Ctps1-ps2, CTRB2, Ctrl, Cts7, Cts7l1, Cts8, Ctsg, Ctsj, Ctsll3, Ctsm, Ctsq, Ctsql2, Ctsr, Ctss, Ctxn1, Ctxn3, Cubn, Cuedc2, Cul3, Cuzd1, Cwc15, Cwf19l1, Cwh43, Cxadr, Cxcl12, Cxcl13 (PMID 25181051)
- Cxcr2, Cxcr3, Cxcr5, Cxcr6, CXORF38, CXORF58, CXORF66, Cxxc4, Cyb561d1, Cyb561d2, Cyb5d1, Cyb5d2, Cyb5r2, Cyb5rl, Cybb, Cyct, Cyp11b1, Cyp11b2, Cyp1a1, Cyp1a2, CYP21A2, Cyp24a1, Cyp26c1, Cyp27b1, Cyp2a2, Cyp2ab1, Cyp2b15, CYP2B19, CYP2B23, Cyp2b3, CYP2C19, Cyp2c23, Cyp2c24, Cyp2c22, CYP2C8, CYP2C9, CYP2D6, Cyp2f4, CYP2G1P, CYP2J12, Cyp2j4, CYP2J7, Cyp2j3, Cyp2s1, Cyp2u1, Cyp2w1, Cyp39a1, CYP3A4, CYP3A43, CYP3A5, CYP3A7, Cyp4a2, Cyp4a3, CYP4F11, Cyp4f1, CYP4F22, Cyp4f18, Cyp4v3, Cyp4x1, Cyp7a1, Cyren, Cys1, Cysltr1, Cysltr2, Cysrt1, mt-Cytb, Cyth1, Cyth4, Cytip, Cyyr1, D2hgdh, Dab1, Dach2, Dapk2, Dapl1, Daw1, Dbh, Dbi, DBIL5P, Dbndd1, Dbndd2, Dbx1, Dbx2, Dcaf12l2, Dcaf6, Dcc, Dcdc1, Dcdc2a, Dchs2, Dclk2, Dclre1a, Dclre1b, Dclre1c, Dcp1b, Dcp2, Dcstamp, Dct, Dctn1, Dctn3, Dctn4, Dcun1d3, Ddah2, Ddc, Ddhd1, Ddhd2, Ddi1, Ddias, Ddo, Ddr1, Ddx17, Ddx19b, Ddx21, Ddx25, Ddx39a, Ddx4, Ddx43, Ddx47, Dear, Dedd, Def6, Def8, Defb1, Defb11, DEFB110, DEFB113, DEFB116, DEFB119, DEFB129, Defb13, Defb19, Defb2, Defb21, Defb26, Defb28, Defb30, Defb33, Defb37, Defb38, Defb39, Defb4, Defb40, Defb42, Defb43, DEFB45, Defb49, Degs2, Dennd11, Dennd1a, Dennd1c, Dennd2a (PMID 25181051)
- Dennd4a, Dennd6b, Depdc1, Depdc1b, Depdc5, Deptor, Desi1, Det1, Deup1, Dffb, Dgat2l6, Dgkb, Dgkg, Dgkh, Dgki, Dgkk, Dglucy, Dhdh, Dhrs2, Dhrs2l1, Dhrs7c, Dhrs9, Dhx16, Dhx33, Diaph2, Diaph3, Dicer1, Dio1, Dio2, Dip2a, Dipk1c, Dipk2b, Diras2, Dis3l2, Disp2, Dkk1, Dkk3, Dkk4, Dlec1, Dleu7, Dlg1, Dlg3, Dlg4, Dlgap2, Dlgap3, Dlgap5, Dlk1, Dlk2, Dll1, Dll4, Dlx1, Dlx4, Dmac2, Dmbt1, Dmbx1, Dmgdh, Dmp1, Dmrt1, Dmrt2, Dmrt3, Dmrta1, Dmrta2, Dmrtb1, Dmrtc1b, Dmrtc2, Dmtn, Dmxl2, Dna2, Dnaaf1, Dnaaf11, Dnaaf4, Dnaaf8, Dnaaf9, Dnah1, Dnah11, Dnah17, Dnah3, Dnah5, Dnah6, Dnah9, Dnai2, Dnai3, Dnai4, Dnai7, Dnaja3, Dnajb13, Dnajb3, Dnajb7, Dnajb8, Dnajc11, Dnajc18, Dnajc22, Dnajc27, Dnajc28, Dnajc5b, Dnajc5g, Dnajc6, Dnal1, Dnase1l2, Dnase1l3, Dnase2b, Uox, Dner, Dnhd1, Dnm1, Dnmt1, Dnmt3a, Dnmt3b, Dntt, Dock1, Dock10, Dock2, Dock6, Dock8, Dock9, Dok2, Dok3, Dok5, Dok6, Dok7, Dolpp1, Donson, Dot1l, Doxl2, Dpep1, Dpep2, Dpep3, Dpf3, Dph3, Dpp4, Dpp6, Dppa1, Dppa2, Dpt, Dpy19l2, Dpy19l4, Dpyd, Dpys, Dpysl3, Dpysl5, Dram1, Draxin, Drc1, Drc3, Drd3, Drd5, Drp2, Dsc3, Dscam, Dscc1, Dse (PMID 25181051)
- Dsg1, Dsg2, Dsg3, Dsg4, Dsn1, Dsp, Dspp, Dtd2, Dtna, Dtwd2, Dtx4, Duox1, Duoxa1, Dus4l, Dusp12, Dusp13b, Dusp14, Dusp15, Dusp18, Dusp19, Dusp21, Dusp23, Dusp28, Dusp29, Dusp4, Dusp9, Dvl3, Dydc2, Dync2i2, Dynlrb2, Dynlt2, Dynlt4, Dynlt5, Dyrk1b, Dyrk3, Dyrk4, Dysf, Dzip1, Dzip1-ps1, Dzip3, E2f1, E2f3, E2f6, E2f7, Eaf2, Eapp, Ear1, Ebf1, Ebf4, Ebpl, Ece2, Ecel1, Ecrg4, Ect2, Eda, Eda2r, Edar, Edaradd, Edc3, Eddm3b, Edem3, Edn3, Eea1, Eef1a2, Eef2k, Eeig2, Efcab10, Drc8, Efcab3, Efcab6, Efcab8, Efcab9, Efcc1, Efemp1, Efhc1, Efhc2, Efna2, Efna5, Efnb3, Efr3b, Egf, Egfem1, Egfl6, Egfl8, Egflam, Egln2, Egr2, Egr3, Ehbp1, Ehbp1l1, Ehd1, Ehd2, Ehd3, Ehf, Ehhadh, Lbp, Eif4e1b, Eif4ebp2, Eif5a2, Eipr1, Elane, Elapor1, Elapor2, Elavl2, Elf1, Elf2, Elf5, Elfn1, Elk3, Kcnh8, Ell2, Ell3, Elmo1, Elmod1, Elmod3, Elovl2, Elovl3, Elovl4, Elovl5, Elovl7, Elp1, Emc9, Eme1, Emid1, Emilin3, Eml4, Eml6, Emx2, En2, Endod1, Endou, Eng, Enkur, Enpp6, Ensa, Entpd1, Entpd3, Entpd4, Entpd8, Eny2, Eomes, Epb41l4b, Epb41l5, Epb42, Epcam, Epcip, Epg5, Epgn, Epha1, Epha10, Epha3, Epha6 (PMID 25181051)
- Epha7, Epha8, Ephb3, Ephx2, Ephx3, Epn3, Epor, Eppk1, Eps8, Eps8l3, Epsti1, Epx, Eqtn, Erbb3, Erbb4, Erc1, Erc2, Erg, Ergic2, Eri1, Erich2, Erich3, Erich5, Ermap, Ermn, Ern1, Ern2, Erp27, Ervfrd-1, Espl1, Espnl, Esrp2, Ess2, Etfdh, Ethe1, Etnk1, Etnppl, Etv1, Etv2, Etv3, Etv3l, Etv4, Eva1b, Evc, Evc2, Evl, Evpl, Evx1, Evx2, Exd1, Exo1, Exoc2, Exoc3l1, Exoc4, Exoc5, Exoc8, Exog, Exph5, Eya1, Eya2, Eya4, F10, F12, F13a1, F13b, F2, F2r, F2rl1, F2rl2, F5, F7, F8, F9, Faah, Faap100, Faap24, Fabp1, Fabp12, Fabp6, Fadd, Fads1, Fads2, Fads3, Fahd2a, Faim2, Fam107a, Fam114a1, Fam115e, Siral1, Fam124b, Fam131b, Fam13a, Fam13b, Fam13c, Fam149a, Fam151a, Fam151b, Fam161a, Fam161b, Fam163a, Fam167b, Fam168b, Fam169b, Fam171a2, Fam171b, Fam180a, Fam184a, Fam184b, Fam185a, Fam186b, Fam187a, Fam199x, Fam209a, Mims2, Fam216b, Fam217a, Fam217b, Fam219a, Fam219b, Fam220a, Fam221b, Fam222a, Fam228a, Fam229a, Fam234a, Fam234b, Fam24a, Fam3b, Fam3c, Fam3d, Fam72a, Fam78a, Fam78b, Fam81a, Fam81b, Sack1a, Sack1b, Sack1c, Sack1d, Sack1e, Fam8a1, Fam98a, Fam98b-ps1, Fan1, Fanca, Fancb, Fancd2, Fancd2os, Fancf, Fanci (PMID 25181051)
- Fancm, Fank1, Far1, Far2, Fat1, Fat2, Fat4, Faxc, Fbll1, Fbln1, Fbln2, Fbln5, Fbln7, Fbn2, Fbp1, Fbp2, Fbxl14, Fbxl16, Fbxl17, Fbxl18l1, Fbxl2, Fbxo15, Fbxo2, Fbxo21, Fbxo24, Fbxo28, Fbxo36, Fbxo39, Fbxo40, Fbxo41, Fbxo43, Fbxo48, Fbxo5, Fbxo9, Fbxw10, Fbxw8, Fcamr, Fcar, Fcer1a, Fcer2, Fcgbp, Fcgbpl1, Fcgr1a, Fcgr3a, Fcho1, Fcna, Fcrl1, Fcrl2, Fcrl5, Fcrl6, Fcrla, Fcrlb, Fdxacb1, Fdxr, Fer, Fer1l4, Fer1l5, Fer1l6, Ferd3l, Fermt1, Ferry3, Fes, Fetub, Fev, Fez1, Fezf1, Fezf2, Ffar1, Ffar2, Ffar3, Ffar4, Fga, Fgb, Fgd2, Fgf1, Fgf10, Fgf11, Fgf13, Fgf14, Fgf16, Fgf17, Fgf18, Fgf19, Fgf2, Fgf20, Fgf21, Fgf22, Fgf23, Fgf3, Fgf4, Fgf5, Fgf6, Fgf7, Fgf8, Fgf9, Fgfbp1, Fgfr3, Fgfr4, Fgl1, Fgl2, Fhad1, Fhit, Fhl2, Fhl3, Fhl4, Fhl5, Fhod3, Fibcd1, Fibin, Fig4, Fign, Filip1l, Fitm1, Fkbp14, Fkbp1b, Fkbp6, Flacc1, Flad1, Flg, Fli1, Flrt3, Flt1, Flt3, Flt3lg, Flt4, Flvcr1, Fmn1, Fmn2, Fmnl1, Fmnl2, Fmo1, Fmo2, Fmo3, Fmo4, Fmo5, Fmo9, Fmod, Fn3k, Fn3krp, Fndc1, Fndc11, Fndc5, Fndc7, Fndc8, Fnip2, Folh1, Foxa1, Foxa3, Foxc1, Foxd3 (PMID 25181051)
- FOXD4L1, Foxe1, Foxe3, Foxh1, Foxi1, Foxi3, Foxj1, FOXL3-OT1, Foxm1, Foxn1, Foxn4, Foxo4, Foxo6, Foxp3, Foxr1, Foxr2, Foxred2, Fpgs, Fpr2, Fpr3, Fpr2l3, Fras1, Frem1, Frey1, Frmd3, Frmd4a, Frmd4b, Frmd5, Frmd7, Frmpd4, Frrs1, Frs2, Frs3, Fscb, Fscn2, Fscn3, Fsd1l, Fsd2, Fsip1, Fst, Fstl4, Ftcd, Ftmt, Fto, Fubp3, Fuom, Fut2, Fut7, Fut9, Fuz, C1h19orf48, Fxyd1, Fxyd2, Fxyd3, Fxyd4, Fxyd7, Fyb2, Fyco1, Fzd3, Fzd4, Fzd5, Fzd8, Fzd9, G3bp2, G6pc1, G6pc3, Gab2, Gabpb2, Gabra1, Gabra2, Gabra3, Gabra4, Gabra5, Gabra6, Gabrb1, Gabrb2, Gabrb3, Gabrd, Gabrg1, Gabrg2, Gabrg3, Gabrp, Gabrq, Gabrr1, Gabrr3, Gal3st1, Gal3st2, Gal3st3, Gal3st4, Galc, Gale, Galns, Galnt10, Galnt12, Galnt13, Galnt14, Galnt16, Galnt17, Galnt3, Galnt4, Galnt5, Galnt9, Galntl5, Galntl6, Galr1, Galr3, Gamt, Gan, Gap43, Gapdhs, Gapt, Garem2, Garin1a, Garin1b, Garin2, Garin3, Garin4, Garin5a, Garin5b, Gas2, Gas2l1, Gask1b, Gata1, Gata2, Gata3, Gata5, Gata6, Gatad2b, Gba2, Gba3, Gbp3, Gbx1, Gc, Gcg, Gchfr, Gclm, Gcm2, Gcnt1, Gcnt2, Gcnt3, Gcnt4, Gcsam, Gdf11, Gdf2, Gdf3, Gdf9, Gdnf, Gdpd1, Gemin5, Gemin8 (PMID 25181051)
- Gen1, Get3, Gfi1, Gfi1b, Gfm2, Gfpt1, Gfra1, Gfra2, Gfra3, Gfral, Gfus, Ggact, Ggn, Ggnbp1, Ggt5, Ggt7, Gh1, Gnrhr, Ghrhr, Ghrl, Ghsr, Gimap1, Gimap4, Gimap5, Gimap6, Gimap7, Gimap8, Gimd1, Gin1, Gins1, Gins2, Gins3, Gins4, Gip, Gipc1, Gipr, Gja10, Gja3, Gja5, Gja6, Gja8, Gjb1, Gjb4, Gjb5, Gjb6, Gjc3, Gjd2, Gjd3, Gjd4, Gje1, Gk2, Gk5, Gkap1, Gkn1, Gkn2, Glal, Glb1l, Glb1l2, Glb1l3, Gldc, Gldn, Gli1, Gli3, Glipr1, Glipr1l1, Glis2, Glp1r, Glra1, Glra3, Glrb, Glrx, Glt1d1, Glt6d1, Glt8d2, Gltpd2, Glyat, Glyatl3, Glycam1, Glyctk, Gmcl1, Gmfb, Gmip, Gmnc, Gmpr, Gna11, Gna13, Gna15, Gnal, Gnao1, Gnaq, Gnat1, Gnat2, Gnat3, Gnaz, Gnb3, Gnb4, Gng11, Gng3, Gng7, Gng8, Gngt1, Gngt2, Gnl3l, Gnpda1, GOLGA6L7, Golga7b, Golm1, Gon4l, Gosr1, Got1, Got1l1, Gp1ba, Gp1bb, Gp2, Gp6, Gp9, Gpa33, Gpalpp1, Gpam, Gpatch2, Gpatch2l, Gpatch3, Gpc2, Gpc3, Gpc5, Gpd1l2, Gper1, Gphb5, Gpihbp1, Gpld1, Gpr101, Gpr119, Gpr132, Gpr135, Gpr137b, Gpr137c, Gpr139, Gpr141, Gpr142, Gpr143, Gpr146, Gpr149, Gpr15, Gpr150, Gpr152, Gpr153, Gpr155, Gpr156, Gpr157, Gpr158, Gpr160 (PMID 25181051)
- Gpr161, Gpr162, Gpr165, Gpr17, Gpr171, Gpr173, Gpr174, Gpr179, Gpr18, Ackr5, Gpr183, Gpr22, Gpr25, Gpr26, Gpr27, Gpr31, Gpr33-ps1, Gpr34, Gpr35, Gpr37, Gpr37l1, Gpr39, Gpr4, Gpr45, Gpr6, Gpr62, Gpr65, Gpr68, Gpr84, Gpr85, Gpr88, Gprasp1, Gprc5d, Gprc6a, Gprin1, Gprin2, Gprin3, Gpsm2, Gpsm3, Gpt2, Gpx3, Gpx7, Gramd1c, Gramd4, Grap, Grap2, Grb10, Greb1, Greb1l, Grem1, Grhl2, Gria3, Gria4, Grid1, Grid2, Grifin, Grik2, Grik3, Grik4, Grin2b, Grin2c, Grin3a, Grin3b, Grip1, Grk1, Grk2, Grk4, Grm1, Grm2, Grm3, Grm5, Grm6, Grm7, Grm8, Grp, Ucma, Grpr, Grxcr1, Grxcr2, Gsc, Gsc2, Gsdma, Gsdmc, GSDMCL2, Gsdme, Gsg1, Gsta3l1, Gstm4, Gstm6, Gsto2, Gstt4, Gstz1, Gsx2, Qtman, Gtf2a1l, Gtf2ird2, Gtf3c1, Gtf3c3, Gtf3c4, Gtpbp8, Gtse1, Gtsf1l, Guca1a, Guca2b, Gucy1a2, Gucy2c, Gucy2d, Gucy2e, Gucy2g, Gulo, Gulp1, Gusb, Gxylt2, Gykl1, Gypa, Gys2, Gzmc, GZMH, Gzmk, Gzmn, H1f1, H1f5, H1f7, H2ac21, H2ap, H2bc14, H2BC15, RT1-M1-4, Haao, Habp2, Habp4, Hacd4, Hace1, Hal, Hand1, Hand2, Hao1, Hao2, Hapln1, Hapln2, Hapln4, Has2, Has3, Haspin, Haus1, Haus2, Haus4, Havcr1, Hbe1, Hbegf, Hbz (PMID 25181051)
- Hcar1, Hcar2, Hcls1, Hcn1, Hcn2, Hcn3, Hcn4, Hcrt, Hcrtr2, Hdac10, Hdac2, Hdac9, Hdc, Hdgfl1, Hdhd3, Hdx, Heatr1, Heatr3, Heatr4, Heatr9, Hecw1, Helb, Hells, Helt, Hemgn, Henmt1, Hepacam, Hepacam2, Hephl1, Hes2, Hes3, Hes5, Hesx1, Hey1, Heyl, Hgf, Hhat, Hhex, Hhipl2, Hibch, Hif1an, Hif3a, Higd1b, Hils1, Hipk2, Hipk3, Hira, Hist1h2bg, Hivep1, Hjurp, RT1-DMb, HLA-DOA, HLA-DPA1, HLA-DQA1, HLA-DRB1, Hlcs, Hlf, Hmbox1, Hmcn1, Hmga1l1, Hmga2, Hmgb4, Hmgcs2, Hmgxb4, Hmmr, Hmox2-ps1, Hmx2, Hmx3, Hnf4a, Hnf4g, Hnmt, Hnrnpll, Homer1, Homer2, Homez, Hook2, Hook3, Hoxa1, Hoxa11-as, Hoxa13, Hoxa2, Hoxa6, Hoxa9, Hoxb1, Hoxb13, Hoxb2, Hoxb3, Hoxb7, Hoxb8, Hoxb9, Hoxc10, Hoxc12, Hoxc13, Hoxc4, Hoxc5, Hoxd1, Hoxd10, Hoxd12, Hoxd13, Hoxd4, Hpdl, Hpgd, Hpgds, Hps3, Hpse2, Hr, Hrg, Hrh1, Hrh2, Hrh3, Hrob, Hs3st1, Hs3st2, Hs6st2, Hs6st3, Hsbp1l1, Hsd17b1, Hsd17b12, Hsd17b6, Hsd17b7, Hsdl1, Hsdl2, Hsf2bp, Hsf4, Hspa12a, Hspa12b, Hspa1l, Hspa2, Hspd1l2, Hspd1-ps21, Hsph1, Htr1a, Htr1b, Htr1d, Htr1f, Htr2a, Htr2b, Htr2c, Htr3a, Htr4, Htr5a, Htr5b, Htr6, Htr7, Htra4, Htt, Hvcn1, Hyal1, Hyal3, Hyal4 (PMID 25181051)
- Hycc2, Hydin, Hykk, Ibsp, Ica1, Ica1l, Icam2, Ice2, Icmt, Icos, Id3, Ide, Idh3a, Idi2, Idi2l3, Ido1, Ido2, Ier3ip1, IFI203, Ifit1, Ifitm10, Ifitm6, Ifnk, Ifnl3, Ift70a2, Ift88, Igbp1, Igbp1b, Igd, Igf2bp1, Zbp1, Igf2bp3, Igfbp5, Igfbp7, Igfbpl1, Igh-6, Ighe, Ighg1, Igkv2-112l2, Igkv28, Iglon5, Igsf1, Igsf10, Igsf21, Igsf5, Igsf6, Ihh, Iho1, Ikzf1, Ikzf2, Ikzf3, Ikzf5, Ikzf5l1, Il10, Il10ra, Il11, Il12rb1, Il13, Il15, Il17a, Il17b, Il17d, Il17rb, Il18r1, Il18rap, Il1f10, Il1r1, Il1rap, Il1rapl1, Il1rapl2, Il1rl1, Il1rl2, Il20ra, Il20rb, Il21, Il21r, Il22, Il22ra1, Il22ra2, Il23a, Il25, Il27ra, Il2ra, Il2rb, Il3, Il31ra, Il34, Il36a, Il36g, Il36rn, Il4, Il5, Il5ra, Il7r, Il9, Il9r, Ildr1, Ildr2, Ilf2, Immt, Impa2, Impg1, Impg2, Ina, Inava, Incenp, Ing3, Inhbc, Inhbe, Inka2, Ino80, Ino80b, Ino80c, Ino80d, Inpp4a, Inpp4b, Inpp5d, Inpp5j, Inpp5k, Ins1, Insc, Insl6, Insm1, Insyn1, Ints10, Ints12, Ints2, Ints3, Ints6, Invs, Ipp, Ippk, Drc11, Drc10, Iqce, Iqcf1, Iqcf2, Iqcf3, IQCF4, Iqcf5, Iqcf6, Drc9, Iqch, Iqcn, Iqgap3, Iqsec3, Iqub, Irag2, Irak4, Irf2, Irf2bp1 (PMID 25181051)
- Irf4, Irf8, Irs3, Irs4, Irx2, Irx3, Irx4, Irx5, Isg20l2, Isl1, Isl2, Ism1, Ism2, Isx, Itch, Itfg2, Itga10, Itga11, Itga4, Itga6, Itgad, Itgae, Itgam, Itgax, Itgb1bp2, Itgb2, Itgb6, Itgb7, Itgb8, Itgbl1, Itih4, Itk, Itm2a, Itpkb, Itpkc, Itprip, Itpripl1, Ivl, Iyd, Izumo1, Izumo1r, Izumo2, Jade2, Jade3, Jakmip3, Jaml, Jarid2, Jdp2, Jhy, Jmjd1c, Jmjd4, Jmjd8, Jph3, Jph4, Jrk, Jrkl, Jsrp1, Ka11, Kank3, Kap, Kat14, Kat2b, Kyat3, Kat6a, Katna1, Katnal1, Katnal2, Kazald1, Kbtbd11, Kbtbd6, Kbtbd8, Kcna1, Kcna10, Kcna2, Kcna3, Kcna4, Kcna5, Kcna6, Kcnab2, Kcnab3, Kcnb2, Kcnc1, Kcnc2, Kcnc3, Kcnc4, Kcnd1, Kcnd2, Kcnd3, Kcne2, Kcne4, Kcne5, Kcnf1, Kcng1, Kcng2, Kcng3, Kcng4, Kcnh1, Kcnh2, Kcnh3, Kcnh4, Kcnh5, Kcnh7, Kcnip1, Kcnip2, Kcnip3, Kcnip4, Kcnj1, Kcnj10, Kcnj11, Kcnj12, Kcnj13, Kcnj14, Kcnj15, Kcnj16, Kcnj2, Kcnj3, Kcnj4, Kcnj5, Kcnj6, Kcnj9, Kcnk10, Kcnk15, Kcnk16, Kcnk18, Kcnk2, Kcnk4, Kcnk5, Kcnk9, Kcnma1, Kcnmb1, Kcnmb2, Kcnmb3, Kcnmb4, Kcnn1, Kcnn2, Kcnn3, Kcnn4, Kcnq1, Kcnq2, Kcnq3, Kcnq4, Kcnq5, Kcnrg, Kcns1, Kcns2, Kcnv1, Kcnv2, Kctd16, Kctd17, Kctd19 (PMID 25181051)
- Kctd21, Kctd5, Kctd8, Kdelr3, Kdm4d, Kdm4dl2, Glyatl2, Kel, Kera, Khdc1, Khdrbs2, Khk, 6430548M08Rikl, Kiaa0586, KIAA0753, Kiaa0825, Kiaa1210, Kiaa1328, KIAA1549L, Kiaa1755, Kics2, Kif12, Kif13b, Kif17, Kif18a, Kif18b, Kif1a, Kif20a, Kif20b, Kif21b, Kif23, Kif24, Kif26a, Kif27, Kif28, Kif2a, Kif2b, Kif2c, Kif4a, Kif4b, Kif5a, Kif5b, Kif5c, Kif6, Kif7, Kif9, KIR3DL3, Kirrel1, Kirrel3, Kiss1r, Kl, Klc3, Klf1, Klf12, Klf14, Klf17, Klf8, Klhdc4, Klhdc7b, Klhl1, Klhl10, Klhl14, Klhl15, Klhl17, Klhl18, Klhl20, Klhl24, Klhl28, Klhl29, Klhl38, Klhl4, Klhl40, Klhl42, Klhl6, Klk10, Klk12, Klk13, Klk14, Klk4, Klk6, Klk7, Klk8, Klkb1, Klra1, Klra2, KLRA7, Klrb1, Klrb1f, Klrc1, Klrc2, Klre1, Klrg1, Mafa, Klri1, Klri2, Klrk1, Kmo, Kmt5al2, Kmt5al3, Kncn, Kndc1, Knl1, Knop1, Knstrn, Kntc1, Kplce, Kpna4, Kpna7, Kpnb1, Kprp, Kptn, Krabd3, Kremen1, Kremen2, Krt1, Krt10, Krt12, Krt13, Krt15, Krt16, Krt17, Krt19, Krt2, Krt20, Krt222, Krt24, Krt25, Krt26, Krt27, Krt28, Krt31, Krt32, Krt33a, Krt34, Krt35, Krt36, Krt39, Krt4, Krt40, Krt42, Krt7, Krt72, Krt73, Krt76, Krt77, Krt78, Krt80, Krt81, Krt82, Krt83, Krt85 (PMID 25181051)
- Krt86, Krt9, Krtap13-2, Krtap14, Krtap15-1, Krtap17-1, KRTAP19-3, Krtap19-5, Krtap3-1, Krtap31-1, Krtap3-3, Krtap5-1, KRTAP5-4, Krtap7-1, Krtap8-1, Krtap9-1, Krtdap, Ksr1, Ksr2, Ky, Kyat1, Kynu, L1cam, L1td1, L3hypdh, L3mbtl1, Lactbl1, Lad1, Lair1, Lama1, Lama3, Lamb3, Lamc3, Lamp3, Lancl2, Lao1, Large2, Larp1bl, Lat, Lat2, Lax1, Lbr, Lca5l, Lce1d, Lclat1, Lcn1, Lcn10, Paep, Lcn3, Lcn4, Lcn5, Lcn6, Lcn8, Lcn9, Lcor, Lcp2, Lctl, Ldah, Ldb2, Ldhal6b, Ldhd, Ldoc1, Leap2, Lect2, Lefty2, Lekr1, Lemd2, Leng9, Lepr, Letm2, Lfng, Lgals12, Lgals2, Lgals4, Lgi1, Lgi4, Lgr4, Lgr5, Lgsn, Lhfpl1, Lhfpl3, Lhfpl4, Lhfpl5, Lhfpl7, Lhx2, Lhx3, Lhx4, Lhx5, Lhx8, Liat1, Lif, Lig3, LILRA6, Lilrb3, Lilrc2, Lim2, Limch1, Limd2, Lims2, Lin28a, Lin28b, Lin52, Lin7a, Lin7b, Linc00176, Lingo1, Lingo3, Lingo4, Lipc, Lipe, Lipf, Lipg, Lipi, Lipk, Lipn, Lipo1, Lipt1, Lkaaear1, Sofu1, Llgl2, Lman1l, Lmf1, Lmln, Lmntd1, Lmntd2, Lmo1, Lmo3, Lmod3, Lmx1a, Lmx1b, Lnpep, Lnx1, Lonrf2, Loricrin, Loxhd1, Loxl3, Lpar1, Lpar4, Lpar5, Lpcat2b, Lpcat4, Lpin2, Lpo, Lpp, Lpxn, Lratd1, Lrba, Lrch2, Lrch4, Lrcol1 (PMID 25181051)
- Lrfn1, Lrguk, Lrig3, Lrit1, Lrit2, Lrit3, Lrp1b, Lrp2bp, Lrp3, Lrp4, Lrp8, Lrr1, Lrrc10, Lrrc14, Lrrc14b, Lrrc15, Lrrc18, Lrrc19, Lrrc24, Lrrc25, Lrrc26, Lrrc27, Lrrc29, Lrrc3, Lrrc30, Lrrc31, Lrrc32, Lrrc34, Lrrc36, Lrrc38, Lrrc39, Lrrc3b, Lrrc3c, Lrrc46, Lrrc4c, Lrrc52, Lrrc55, Lrrc61, Lrrc63, Lrrc66, Lrrc69, Lrrc7, Lrrc72, Lrrc75a, Lrrc75b, Lrrc9, Lrrcc1, Lrrd1, Lrriq1, Lrriq3, Lrrn1, Lrrn2, Lrrn3, Lrrn4, Lrrn4cl, Lrrtm2, Lrrtm3, Lrrtm4, Lrsam1, Lrtm2, Lsamp, Lsmem1, Lss, Lst1, Lta, Ltb4r, Ltbp1, Ltbp2, Ltbp4, Ltf, Ltk, Luc7l-ps1, Lum, Lurap1l, Lvrn, Ly6d, Ly6g5b, Ly6g5c, Ly6g6c, Ly6g6d, Ly6g6e, Ly6g6f, Ly86, Lyg1, Lyg2, Lyn, Lynx1, Lypd1, Lypd4, Lypd5, Lypd6, Lypd6b, Lypd8, Lyrm1, Lyrm7, Lyst, Lyve1, Lyzl1, Lyzl4, Lyzl6, Lzts1, Lzts3, Mab21l1, Mab21l2, Mab21l4, Macc1, Maco1, Macrod2, Macroh2a2, Mad1l1, Mad2l1, Mael, Maf, Mafb, Magea13, Mageb1, Mageb16, MAGEB17, Mageb18, Mageb2, Mageb5, Magebl1, Magee2, Magel2, Magi1, Magi2, Magix, Majin, Mak, Mal2, Mall, Malrd1, Malt1, Mamdc2, Mamdc4, Maml2, Mamstr, Man1a2, Man1c1, Manea, Maneal, Mansc1, Mansc4, Maob, Map10, Map2k5, Map2k7, Map3k12, Map3k13, Map3k15 (PMID 25181051)
- Map3k4, Map3k5, Map3k7cl, Map3k9, Map4k1, Map4k3, Map6d1, Map9, Mapk10, Mapk11, Mapk12, Mapk4, Mapkbp1, Mapre3, Marchf1, Marchf10, Marchf11, Marchf9, Marco, Mark4, Marveld1, Marveld3, Mast1, Mastl, Mat1a, Matk, Matn1, Matn2, Matn3, Matn4, Matr3, Mb, Mbd3, Mbd3l1, Mbd3l2, Mbl1, Mbl2, Mblac1, Mbnl3, Mboat1, Mbtps1, Mbtps2, Mc2r, Mc5r, Mcam, Mcc, Mcemp1, Mcf2, Mchr1, Mcidas, Mcm10, Mcm3, Mcm5, Mcm6, Mcm9, Mcmdc2, Mcoln2, Mcoln3, Mcpt4, Mcrip1l1, Mctp2, Mcu, Mdfi, Mdga1, Mdga2, Mdh1b, Saxo6, Me2, Me3, Mecom, Med14, Med16, Med20, Med7, Med9, Medag, Mefv, Megf10, Megf11, Megf6, Megf8, Mei4, Meig1, Meiob, Meioc, Meis2, Meis3, Melk, Meltf, Meox1, Meox2, Mepe, Mertk, Mesp1, Mesp2, Met, Metap1d, Metrn, Mettl13, Mettl15, Mettl21c, METTL21EP, Mettl24, Mettl25b, Mettl26, Mettl27, Mettl4, Mex3b, Mfap2, Mfap3l, Mfap4, Mfap5, Mfn1, Mfsd1, Mfsd12, Slc60a1, Mfsd4b2, Slc60a2b, Mfsd6l, Mfsd8, Mgat3, Mgat4c, Mgat4d, Mgat4e, Mgat5b, Mgll, Mgrn1, Mia, Mib1, Mical1, Mid2, Mief1, Miga2, Mill1, Milr1, Mindy4, Miox, Mip, Mis12, Mis18a, Mixl1, Mlana, Mlc1, Mlf1, Mlh1, Mlip, Mllt10, Mln, Mlph, Mlxip (PMID 25181051)
- Mlxipl, Mmab, Mmel1, Mmp1, Mmp10, Mmp16, Mmp19, Mmp1b, Mmp20, Mmp21, Mmp24, Mmp25, Mmp27, Mmp28, Mmp8, Mmrn1, Mn1, Mnd1, Mnx1, Mob3a, Mob3b, Mobp, Mocs3, Mog, Mogat1, Mogat2, Mogat3, Mok, Mon1b, Morc1, Morc2, Morc2b, Morc4, Morn1, Morn4, Morn5, Mospd2, Mospd4, Moxd2, Mpc1l, Mphosph9, Mpl, Mpo, Mpp7, Mpped1, Mpped2, Mpv17l, Mrap2, Mrc1, Mrc2, Mrgprb13, Mrgprd, Mrgprf, Mrgprg, Mrgprgl1, Mas1l, Mrgprx3, Mrgprx1, Mro, Mroh2a, MROH3P, Mroh4, Mroh5, Mrpl32, Mrpl47, Mrpl48, Mrpl49, Mrpl51, Mrps2, Mrrf, Mrtfb, Ms4a1, Ms4a14, Ms4a2, MS4A4B, Ms4a5, Ms4a6a, Ms4a6c, MS4A6D, Ms4a7, Ms4a8, Msgn1, Msh4, Msi1, Msl3, Mslnl, Msmb, Msr1, Msra, Msrb2, Mst1r, Mstn, Msx2, Msx3, Mt4, Mtap, Mtbp, Mtcl1, Mterf2, Mtf1, Mtfr1, Mtg2, Mthfd2l, Mthfr, Mtm1, Mtmr1, Mtmr12, Mtmr14, Mtmr4, Mtmr6, Mtmr7, Mtmr9, Mtnr1a, Mtor, Mtss1, Mttp, Mtus2, Muc1, Muc13, Muc15, Muc16, Muc19, Smgc, Muc2, Muc3a, Muc4, Muc6, Mucl3, Mus81, Mustn1, Mvb12b, Mxd3, Mxd4, Mxra7, Myadml2, Myb, Mybl1, Mybl2, Mybpc1, Mybpc3, Mybphl, Mycs, Myf5, Myf6, Myh1, Myh10, Myh11, Myh13, Myh14, Myh15, Myh2 (PMID 25181051)

Compound: bisphenol A (MeSH C006780)
